A KEGG ortholog group

This ortholog is small nucleolar RNA SNORA47.
KEGG ortholog K27149
Symbol: SNORA47

[Genes in model organisms]
Homo sapiens (human): SNORA47
Mus musculus (house mouse): Snora47
Rattus norvegicus (rat): Snora47
